# novobiocin biosynthesis protein NovJ
KEGG ortholog K12703
Symbol: novJ

Reactions catalysed:
beta-Hydroxy-L-tyrosyl-[pcp] <=> beta-Keto-L-tyrosyl-[pcp] (R06753)

Pathways:
Novobiocin biosynthesis (map00401)
Metabolic pathways (map01100)
Biosynthesis of secondary metabolites (map01110)

References:
Pacholec M et al. NovJ/NovK catalyze benzylic oxidation of a beta-hydroxyl tyrosyl-S-pantetheinyl enzyme during aminocoumarin ring formation in novobiocin biosynthesis. Biochemistry 44:12819-26 (2005) doi:10.1021/bi051297m
